2-aminoethoxydiphenyl borate
Danio rerio, Comparative Toxicogenomics Database, MeSH C109986

2-aminoethoxydiphenyl borate results in increased expression of mRNA:
- myod1 (PMID 25186829)

Effects on cell and tissue processes:
- 2-aminoethoxydiphenyl borate affects calcium ion homeostasis, in Embryo, Nonmammalian, Cytosol (PMID 25186829)
- 2-aminoethoxydiphenyl borate affects embryonic skeletal system development, in Embryo, Nonmammalian (PMID 25186829)
- 2-aminoethoxydiphenyl borate affects muscle cell development, in Embryo, Nonmammalian (PMID 25186829)
- 2-aminoethoxydiphenyl borate affects myofibril assembly, in Embryo, Nonmammalian (PMID 25186829)
- Caffeine inhibits the reaction [2-aminoethoxydiphenyl borate affects myofibril assembly], in Embryo, Nonmammalian (PMID 25186829)
